Organism: Lactococcus lactis subsp. lactis Il1403
Source: RegPrecise 3
Regulator type: RNA regulatory element
Size: 2 genes in 1 operons
Method: comparative genomics reconstruction; positions are relative to the first gene's start codon

Regulated operons:
- rplM-rpsI. Element: CGGTATTGTTTACCC... at -103 (score 52.5). Genes: rplM (L0409): LSU ribosomal protein L13p (L13Ae); rpsI (L0386): SSU ribosomal protein S9p (S16e).

Regulon: L13_leader regulon
Biological process: Ribosome biogenesis
Regulator family: RF00555
Regulog: L13_leader - Streptococcaceae
